Organism: Bos taurus
Type: enzyme
General function: Involved in ATP binding

## Associated metabolites
Heme

Protein: Eukaryotic translation initiation factor 2-alpha kinase 1 (gene EIF2AK1, UniProt Q2T9V3, BMDBP00055)